1-(4-ethylphenyl-)-N-((2-methoxyphenyl)methyl) propane-2-amine
Mus musculus, Comparative Toxicogenomics Database, MeSH C000626967

Effects on cell and tissue processes:
- 1-(4-ethylphenyl-)-N-((2-methoxyphenyl)methyl) propane-2-amine affects excitatory chemical synaptic transmission, in Prefrontal Cortex (PMID 36738894)
- 1-(4-ethylphenyl-)-N-((2-methoxyphenyl)methyl) propane-2-amine affects excitatory chemical synaptic transmission, in Cerebral Cortex, Neurons, Cells, Cultured (PMID 36738894)
